Glycerylphosphorylcholine
Caenorhabditis elegans, Comparative Toxicogenomics Database, MeSH D005997

Effects on cell and tissue processes:
- [Glycerylphosphorylcholine co-treated with Isoflurane] results in decreased chemosensory behavior (PMID 30639121)
- Glycerylphosphorylcholine results in decreased chemosensory behavior (PMID 30639121)
- [Glycerylphosphorylcholine co-treated with Isoflurane] results in decreased chemotaxis (PMID 30639121)
- Glycerylphosphorylcholine results in decreased chemotaxis (PMID 30639121)
